Chang2011_MetabolicNetworkReconstruction_ChlamydomonasReinhardtii (BioModels MODEL1106200000): High-mannose type N-glycan biosynthesis
Organism: Chlamydomonas reinhardtii
2 reactions and 2 genes.

1. mannosyl-oligosaccharide 1,2-alpha-mannosidase (asnglcnacglcnacman(man(manman)man)manmanman) (MM3)
   Asn(-b1)GlcNAc(4-b1)GlcNAc(4-b1)Man[(6-a1)Man[(6-a1)Man(2-a1)Man](3-a1)Man(2-a1)Man](3-a1)Man(2-a1)Man(2-a1)Man + H2O -> Asn(-b1)GlcNAc(4-b1)GlcNAc(4-b1)Man[(6-a1)Man[(6-a1)Man(2-a1)Man](3-a1)Man](3-a1)Man(2-a1)Man(2-a1)Man + D-Mannose  (cytosol)
   Genes: CRv4_Au5.s7.g14169.t1

2. GDP-mannose:glycolipid 1,6-alpha-D-mannosyltransferase (asnglcnacglcnacman(man(manman)man)man(man)manman) (GDPMT)
   Asn(-b1)GlcNAc(4-b1)GlcNAc(4-b1)Man[(6-a1)Man[(6-a1)Man(2-a1)Man](3-a1)Man](3-a1)Man(2-a1)Man(2-a1)Man + GDP-D-mannose -> Asn(-b1)GlcNAc(4-b1)GlcNAc(4-b1)Man[(6-a1)Man[(6-a1)Man(2-a1)Man](3-a1)Man](3-a1)Man[(6-a1)Man](2-a1)Man(2-a1)Man + GDP + H+  (cytosol)
   Genes: CRv4_Au5.s2.g9125.t1

Genes: CRv4_Au5.s2.g9125.t1, CRv4_Au5.s7.g14169.t1